Ammonium transporter MEP1 (MEP1, YGR121C, UniProt P40260)

Organism: Saccharomyces cerevisiae S288C
Location: Membrane; Multi-pass membrane protein
General function: Involved in ammonium transmembrane transporter activity
Specific function: Transporter for ammonium (both charged and uncharged NH3 and NH4) to use as a nitrogen source. Can also transport methylamine. The affinity of MEP1 is about twenty times lower than that of MEP2. MEP3 has the lowest affinity

Metabolites:
Ammonium

Gene Ontology:
Component: cell part; membrane
Function: substrate-specific transmembrane transporter activity; ion transmembrane transporter activity; cation transmembrane transporter activity; organic cation transmembrane transporter activity; ammonium transmembrane transporter activity; transporter activity; transmembrane transporter activity
Process: transmembrane transport; establishment of localization; transport

References:
PMID 8062822, PMID 9046098, PMID 9169869, PMID 9234685, PMID 11486013, PMID 16847258